Organism: Homo sapiens

Steps (the source gives no order):

(1) Binding
Participants: MED23:MED12:MED6:CDK8:MED1, GLI3
Compartment: Nucleus
Where:
  MED23:MED12:MED6:CDK8:MED1 = complex of MED23, MED12, MED6, CDK8, MED1
References, PMID: 17000779

(2) Binding
Participants: SDC2, SHH
Compartment: plasma membrane
References, PMID: 11959830

(3) Transport
Reaction: GLI1 [cytoplasm] -> GLI1 [Nucleus]
References, PMID: 12138125

(4) Transport
Reaction: RAB23 [cytoplasm] -> RAB23 [plasma membrane]
References, PMID: 14617350

(5) Binding
Participants: SHH, GAS1
Compartment: extracellular region
References, PMID: 11572986

(6) Binding
Participants: GLI1, YWHAE
Compartment: cytoplasm
References, PMID: 19996099

(7) Binding
Participants: IHH, PTCH2
Compartment: extracellular region
References, PMID: 9811851

(8) Binding
Participants: GLI3, YWHAE
Compartment: cytoplasm
References, PMID: 19996099

(9) Binding
Participants: SUFU, STK36
Compartment: cytoplasm
References, PMID: 10806483

(10) Binding
Participants: DHH, PTCH2
Compartment: extracellular region
References, PMID: 9811851

(11) Binding
Participants: GLI1, STK36
Compartment: cytoplasm
References, PMID: 10806483

(12) Binding
Participants: CDON, SHH
Compartment: extracellular region
References, PMID: 16647304

(13) Binding
Participants: PTCH1, SMO
References, PMID: 9811851

(14) Binding
Participants: BOC, SHH
Compartment: plasma membrane
References, PMID: 16647304

(15) Transport
Reaction: CCNB1 [cytoplasm] -> CCNB1 [Nucleus]
References, PMID: 11331587

(16) Binding
Participants: GLI3, SKI
References, PMID: 12435627

(17) Binding
Participants: GLI2, STK36
Compartment: cytoplasm
References, PMID: 10806483

(18) Transport
Reaction: GLI2 [cytoplasm] -> GLI2 [plasma membrane]
References, PMID: 19996169

(19) Transport
Reaction: GLI2 [cytoplasm] -> GLI2 [Nucleus]
References, PMID: 10806483, 19996169

(20) Binding
Participants: GLI2, SUFU
Compartment: cytoplasm
References, PMID: 10564661

(21) Binding
Participants: SAP18, SUFU
References, PMID: 11960000

(22) Transport
Reaction: SMO [Endosome] -> SMO [plasma membrane]
References, PMID: 19948480

(23) Binding
Participants: GLI2, YWHAE
Compartment: cytoplasm
References, PMID: 19996099

(24) Binding
Participants: DHH, PTCH1
References, PMID: 8906787, 9811851

(25) Binding
Participants: GLI3, CREBBP
Compartment: Nucleus
References, PMID: 10075717

(26) Binding
Participants: GLI2, KIF7
Compartment: cytoplasm
References, PMID: 19549984

(27) Binding
Participants: SMO, PTCH1:SHH
Where:
  PTCH1:SHH = complex of PTCH1, SHH
References, PMID: 8906787, 19561609

(28) Binding
Participants: IHH, HHIP
References, PMID: 11435703, 10050855

(29) Binding
Participants: SUFU
Compartment: cytoplasm
References, PMID: 10564661

(30) Binding
Participants: PTCH1, ADRBK1 (GRK2)
Compartment: cytoplasm
References, PMID: 19502428

(31) Binding
Participants: SMAD1:GLI2, NR2E1
Compartment: Nucleus
Where:
  SMAD1:GLI2 = complex of SMAD1, GLI2
References, PMID: 19505455

(32) Binding
Participants: GLI3, STK36
Compartment: cytoplasm
References, PMID: 10806483

(33) Binding
Participants: PTCH2, SMO
References, PMID: 9811851

(34) Binding
Participants: PTCH1, SHH
References, PMID: 9811851

(35) Binding
Participants: DYRK1A, GLI1
Compartment: Nucleus
References, PMID: 12138125

(36) Binding
Participants: GLI1, SUFU
Compartment: cytoplasm
References, PMID: 10564661, 12426310, 10559945

(37) Binding
Participants: SHH, HHIP
Compartment: extracellular region
References, PMID: 11435703, 10050855, 19561609

(38) Transport
Reaction: SUFU [cytoplasm] -> SUFU [Nucleus]
References, PMID: 12426310

(39) Transport
Reaction: PTCH1:SMO [plasma membrane] -> PTCH1:SMO [Endosome]
Where:
  PTCH1:SMO = complex of PTCH1, SMO
References, PMID: 12123571

(40) Binding
Participants: GLI3, KIF27:KIF7
Where:
  KIF27:KIF7 = complex of KIF27, KIF7
References, PMID: 19549984

(41) Binding
Participants: ARRB2, SMO
Compartment: cytoplasm
References, PMID: 15618519

(42) Binding
Participants: PTCH2, SHH
References, PMID: 9811851

(43) Binding
Participants: HHIP, DHH
References, PMID: 11435703, 10050855

(44) Transport
Reaction: GLI3 [cytoplasm] -> GLI3 [Nucleus]
References, PMID: 15277480

(45) Transport
Reaction: ARRB2 [cytoplasm] -> ARRB2 [plasma membrane]
References, PMID: 15618519

(46) Binding
Participants: GLI2, SKI
References, PMID: 12435627

(47) Transport
Reaction: PTCH1 [plasma membrane] -> PTCH1 [Endosome]
References, PMID: 12123571

(48) Binding
Participants: IHH, PTCH1
Compartment: extracellular region
References, PMID: 9811851

(49) Binding
Participants: GLI1, SAP18:SUFU:SIN3A
Compartment: Nucleus
Where:
  SAP18:SUFU:SIN3A = complex of SAP18, SUFU, SIN3A
References, PMID: 11960000

(50) Binding
Participants: GLI3, SUFU
Compartment: cytoplasm
References, PMID: 10564661

(51) Binding
Participants: CTNNB1, GLI1
Compartment: Nucleus
References, PMID: 19329935

(52) Phosphorylation
Reaction: GLI3 -> GLI3 {O-phospho-serine at 1006}
Catalysed by: PRKACA
References, PMID: 19996099

(53) Phosphorylation
Reaction: AKT1 -> AKT1 {O-phospho-serine at 473}

(54) Phosphorylation
Reaction: GLI1 -> GLI1 {O-phospho-serine at 640}
Catalysed by: PRKACA
References, PMID: 19996099

(55)
Reaction: SHH -> SHH {n-palmitoyl-cysteine at 24}
Compartment: endoplasmic reticulum
Catalysed by: HHAT
References, PMID: 18534984

(56)
Reaction: SHH -> SHH {n-palmitoyl-cysteine at 24}
Compartment: Golgi apparatus
Catalysed by: HHAT
References, PMID: 18534984

(57) Phosphorylation
Reaction: SMO -> SMO {phosphorylated}
Catalysed by: ADRBK1 (GRK2)
References, PMID: 15618519

(58) Phosphorylation
Reaction: GLI1 -> GLI1 {phosphorylated}
Catalysed by: DYRK1A
References, PMID: 12138125

Genes (39): AKT1, ARRB2, BOC, CCNB1, CDK8, CDON, CREBBP, CTNNB1, DHH, DYRK1A, GAS1, GLI1, GLI2, GLI3, GRK2, HHAT, HHIP, IHH, KIF27, KIF7, MED1, MED12, MED23, MED6, NR2E1, PRKACA, PTCH1, PTCH2, RAB23, SAP18, SDC2, SHH, SIN3A, SKI, SMAD1, SMO, STK36, SUFU, YWHAE

Name of the pathway: Hedgehog
NetPath / Institute of Bioinformatics